Adcyap1 (MGI:MGI:105094)
GO-CAM causal activity model. Organism: Mus musculus.

Annotated activities:
- Adcyap1 acts causally upstream of or within neuropeptide signaling pathway [PMID 9729410]
- Adcyap1 acts causally upstream of or within positive regulation of gene expression [PMID 23913443]
- Adcyap1 acts causally upstream of or within negative regulation of cell cycle [PMID 12417650]
- Adcyap1 acts causally upstream of or within activation of adenylate cyclase activity [PMID 9729410]
- Adcyap1 has neuropeptide hormone activity [PMID 9729410]